One subsystem of Sco-GEM, a genome-scale metabolic model of Streptomyces coelicolor A3(2): 6 reactions and 11 genes.
The model file names no subsystems; reactions are grouped by the subsystem or pathway that their identifiers have in BiGG, VMH, KEGG or MetaCyc, so a group may be only a fragment of its pathway.

1. glutamine synthetase, EC 6.3.1.2
   ATP + L-Glutamate + Ammonium → ADP + L-Glutamine + H+ + Phosphate  (cytoplasm)
   Genes: SCO1613 or SCO2198 or SCO2210 or SCO2241 or SCO6962
   Rhea 16172; KEGG R00253; MetaNetX MNXR100024

2. glutaminase, EC 3.5.1.2
   L-Glutamine + H2O → L-Glutamate + Ammonium  (cytoplasm)
   Genes: SC4G1.15
   Rhea 15892; KEGG R00256; MetaNetX MNXR100030

3. Glutamate Decarboxylase, EC 4.1.1.15
   L-Glutamate + H+ → 4-Aminobutanoate + CO2  (cytoplasm)
   Genes: SCO3416
   Rhea 17788; KEGG R00261; MetaNetX MNXR95942

4. glutamate dehydrogenase (NAD, irreversible), EC 1.4.1.2
   L-Glutamate + H2O + Nicotinamide adenine dinucleotide ⇌ 2-Oxoglutarate + H+ + Nicotinamide adenine dinucleotide - reduced + Ammonium  (cytoplasm)
   Genes: SCO2999
   Rhea 15136; KEGG R00243; MetaNetX MNXR100085

5. glutamate synthase (NADH2), EC 1.4.1.14
   2-Oxoglutarate + L-Glutamine + H+ + Nicotinamide adenine dinucleotide - reduced → 2 L-Glutamate + Nicotinamide adenine dinucleotide  (cytoplasm)
   Genes: (SC3C9.12 or gltD) and SCO2026
   Rhea 13756; KEGG R00093; MetaNetX MNXR100289

6. glutamate synthase (NADPH), EC 1.4.1.13
   2-Oxoglutarate + L-Glutamine + H+ + Nicotinamide adenine dinucleotide phosphate - reduced → 2 L-Glutamate + Nicotinamide adenine dinucleotide phosphate  (cytoplasm)
   Genes: (SC3C9.12 or gltD) and SCO2026
   Rhea 15504; KEGG R00114; MetaNetX MNXR100291

Subsystem: Glutamate metabolism